KRT14 positive regulation of Hippo signaling via YAP1_ON state_Human
Organism: Homo sapiens
Type: Gene Ontology causal activity model

Steps, upstream to downstream:
1. structural constituent of cytoskeleton, enabled by KRT14 [PMID 11724817]
   occurs in: keratin filament (part of keratinocyte) [PMID 11724817]
   part of: positive regulation of keratinocyte differentiation [GO_REF:0000024]
   directly positively regulates (+) step 2 (SFN protein sequestering activity)
2. protein sequestering activity, enabled by SFN [GO_REF:0000024]
   input: YAP1 [GO_REF:0000024]
   occurs in: cytoplasm [PMID 24124604]
   part of: positive regulation of hippo signaling (part of keratinocyte differentiation) [GO_REF:0000024]
   directly negatively regulates (-) step 3 (YAP1 transcription coactivator activity)
3. transcription coactivator activity, enabled by YAP1 [PMID 16772533]
   occurs in: nucleus [PMID 35429439]
   part of: positive regulation of keratinocyte proliferation (part of negative regulation of hippo signaling) [GO_REF:0000024]

Gene products: KRT14, SFN, YAP1